SBML model, repository KevinJChen/cellcollective: Wg Pathway of Drosophila Signalling Pathways

Publication: PMID 23868318

A limited number of signalling pathways are involved in the specification of cell fate during the development of all animals. Several of these pathways were originally identified in Drosophila. To clarify their roles, and possible cross-talk, we have built a logical model for the nine key signalling pathways recurrently used in metazoan development. In each case, we considered the associated ligands, receptors, signal transducers, modulators, and transcription factors reported in the literature. Implemented using the logical modelling software GINsim, the resulting models qualitatively recapitulate the main characteristics of each pathway, in wild type as well as in various mutant situations (e.g. loss-of-function or gain-of-function). These models constitute pluggable modules that can be used to assemble comprehensive models of complex developmental processes. Moreover, these models of Drosophila pathways could serve as scaffolds for more complicated models of orthologous mammalian pathways. Comprehensive model annotations and GINsim files are provided for each of the nine considered pathways.

Compartments: extracellular; cytosol

Species
- Hipk [extracellular]: symbol S_3; fixed. homeodomain interacting protein kinase (HIPk) UniProt ID: Q9W0Q1 Gene Name: hipk
- Nej [extracellular]: symbol S_5; fixed. Protein Nejire (NEJ) UniProt ID: Q0ZIL3 Gene Name: nej Gene ID: 43856
- Boca [extracellular]: symbol S_7; fixed. LDLR chaperone boca UniProt ID: Q8T9B6
- Proteasome [extracellular]: symbol S_8; fixed. Proteasome protein complex
- Pygo [extracellular]: symbol S_10; fixed. Protein Pygopus (PYGO) UniProt ID: Q9V9W8 Gene Name: pygo Gene ID: 43718
- Slmb [extracellular]: symbol S_11; fixed. F-box protein Supernumary limbs (SLMB) UniProt ID: Q9VDE3 Gene Name: slmb Gene ID: 42504
- Gro [extracellular]: symbol S_12; fixed. Groucho (Gro) UniProt ID: P16371 Gene Name: Gro Gene ID: 43162
- Lgs [extracellular]: symbol S_14; fixed. Legless Protein BCL9 homolog (LGS) UniProt ID: Q961D9
- Nkd [extracellular]: symbol S_15; fixed. Naked cuticle (Nkd) UniProt ID: P30974 Gene Name: nkd Gene ID: 44843
- Ttv [extracellular]: symbol S_16; fixed. Tout-velu (TTV), a heparan sulphate copolymerase UniProt ID: Q9V730 Gene Name: ttv
- Wg [extracellular]: symbol S_20; fixed. Wingless UniProt ID: P09615 Gene Name: wg Gene ID: 34009
- Hyx [extracellular]: symbol S_21; fixed. Hyrax (HYX) UniProt ID: Q9VHI1 Gene Name: hyx Gene ID: 41086
- CK1alpha [extracellular]: symbol S_22; fixed. Casein kinase I alpha UniProt ID: P54367
- Wf [extracellular]: symbol S_24; fixed. Wingful or Notum (Wf) UniProt ID: Q9VUX3 Gene Name: Notum Gene ID: 39751
- Dsh [cytosol]: symbol S_1; initial 0; levels 0-1. cytoplasmic protein Dishevelled (DSH) UniProt ID: P51140 Gene Name: dsh
- Axin [cytosol]: symbol S_2; initial 0; levels 0-1. Axis inhibition protein (Axin) UniProt ID: Q9V407 Gene Name: Axn Gene ID: 43565
- Nemo [cytosol]: symbol S_4; initial 0; levels 0-1. NF-kappa-B essential modulator (nemo) UniProt ID: Q9GYV5
- Arm [cytosol]: symbol S_6; initial 0; levels 0-1. Armadillo segment polarity protein (Arm) UniProt ID: P18824
- Dlp [cytosol]: symbol S_9; initial 0; levels 0-1. Dally-like proteoglycans (DLP) UniProt ID: Q9GPL5 Gene Name: dlp Gene I
- Dally [cytosol]: symbol S_13; initial 0; levels 0-1. Division Abnormally Delayed proteglycans UniProt ID: Q966V5
- Sgg [cytosol]: symbol S_17; initial 0; levels 0-1. Protein Kinase Shaggy (Sgg) UniProt ID: Q6A4W4 Gene Name: Sgg Gene ID: 31248
- Arr [cytosol]: symbol S_18; initial 0; levels 0-1. Arrow (Arr) UniProt ID: A1Z9D7 Gene Name: arr Gene ID: 44279
- Targets [cytosol]: symbol S_19; initial 0; levels 0-1. Target nodes from the paper [1]
- Fz [cytosol]: symbol S_23; initial 0; levels 0-1. Frizzled (Fz) UniProt ID: Q24760 Gene Name: fz Gene ID: 45307
- APC [cytosol]: symbol S_25; initial 0; levels 0-1. Adenomatous Polyposis Coli (APC) UniProt ID: Q9Y1T2 Gene Name: Apc Gene ID: 1178
- Pan [cytosol]: symbol S_26; initial 0; levels 0-1. Protein Pangolin (PAN) UniProt ID: Q8IMA8 Gene Name: pan Gene ID: 43769

Logical rules
- Dsh [cytosol]: level 1 if S_18 = 1 and not (S_15 = 1) or S_23 = 1 and not (S_15 = 1); otherwise 0
   inputs: Arr [cytosol] (activates), Nkd [extracellular] (inhibits), Fz [cytosol] (activates)
   Arr activates Dsh [1]. Fz activates Dsh [1, 2]. Nkd inhibits Dsh [1, 3].
- Axin [cytosol]: level 1 if not (S_1 = 1); otherwise 0
   inputs: Dsh [cytosol] (inhibits)
   Dsh inhibits Axin [1, 2, 3].
- Nemo [cytosol]: level 1 if S_26 = 1; otherwise 0
   inputs: Pan [cytosol] (activates)
   Pan inhibits Nemo [1]
- Arm [cytosol]: level 1 if S_3 = 1 and S_22 = 1 and not (S_17 = 1 and S_11 = 1 and S_8 = 1 and S_2 = 1 and S_25 = 1); otherwise 0
   inputs: Slmb [extracellular] (activates), Sgg [cytosol] (inhibits), Proteasome [extracellular] (activates), Axin [cytosol] (activates), Hipk [extracellular] (activates), CK1alpha [extracellular] (activates), APC [cytosol] (activates)
   CK1alpha activates Arm [1, 4, 5]. Hipk activates Arm [1, 6, 7]. Slmb inhibits Arm [1]. Sgg inhibits Arm [1, 2]. APC inhibits Arm [1, 2]. Axin inhibits Arm [1, 3]. Proteasome inhibits Arm [1, 2, 3].
- Dlp [cytosol]: level 1 if S_16 = 1 and not (S_24 = 1); otherwise 0
   inputs: Ttv [extracellular] (activates), Wf [extracellular] (inhibits)
   Ttv activates dlp [1, 2, 3, 4]. Wf inhibits Dlp [1, 5, 6, 7].
- Dally [cytosol]: level 1 if S_16 = 1 and not (S_24 = 1); otherwise 0
   inputs: Ttv [extracellular] (activates), Wf [extracellular] (inhibits)
   Ttv activates Dally [1, 2, 3, 4]. Wf inhibits Dally [1, 5, 6, 7].
- Sgg [cytosol]: level 1 if not (S_1 = 1); otherwise 0
   inputs: Dsh [cytosol] (inhibits)
   Dsh inhibits Sgg [1]
- Arr [cytosol]: level 1 if S_20 = 1; otherwise 0
   inputs: Wg [extracellular] (activates)
   Wg activates Arr [1, 2, 3, 4]
- Targets [cytosol]: level 1 if S_10 = 1 and S_5 = 1 and S_14 = 1 and S_26 = 1 and S_21 = 1 and not (S_12 = 1); otherwise 0
   inputs: Nej [extracellular] (activates), Gro [extracellular] (inhibits), Lgs [extracellular] (activates), Pan [cytosol] (activates), Hyx [extracellular] (activates), Pygo [extracellular] (activates)
   Hyx activates Targets [1, 2]. Lgs activates Targets [1, 3, 4, 5, 6]. Nej activates Targets [1]. Pan activates Targets [1]. Pygo activates Targets [1]. Gro inhibits Targets [1]
- Fz [cytosol]: level 1 if S_20 = 1 and S_7 = 1; otherwise 0
   inputs: Boca [extracellular] (activates), Wg [extracellular] (activates)
   Wg positively regulates Fz [1, 2]. Boca positively regulates Fz [1, 3, 4, 5, 6, 7].
- APC [cytosol]: level 1 if not (S_1 = 1); otherwise 0
   inputs: Dsh [cytosol] (inhibits)
   Dsh inhibits APC [1]
- Pan [cytosol]: level 1 if S_6 = 1 and not (S_4 = 1); otherwise 0
   inputs: Nemo [cytosol] (inhibits), Arm [cytosol] (activates)
   Arm activates Pan [1]. Nemo inactives Pan [1].